Pathway: protoheme biosynthesis
Organism: Bdellovibrio bacteriovorus (strain ATCC 15356 / DSM 50701 / NCIMB 9529 / HD100)

Class: Porphyrin-containing compound metabolism

Sub-pathway: protoheme from protoporphyrin-IX
Step 1 of 1: Ferrochelatase, gene hemH (Bd3456), UniProt Q6MHT3, EC 4.98.1.1
  heme b + 2 H(+) = protoporphyrin IX + Fe(2+) [RHEA:22584]
  Location: Cytoplasm
  Function: Catalyzes the ferrous insertion into protoporphyrin IX.
  Evidence for the pathway: by sequence model
